Kinetic measurements of one enzymatic reaction
Bacillus megaterium: glucose 1-dehydrogenase (EC 1.1.1.47), gdhI (P39482). Source: Cloning, nucleotide sequences, and enzymatic properties of glucose dehydrogenase isozymes from Bacillus megaterium IAM1030 (PMID 1629157).
  forward direction; recombinant; pH 8, 30 °C; Kd(NAD+) 0.00026 ± 5e-05 M, concentration(D-Glucose) 0.0039 to 0.098 M, Km(NAD+) 8.1e-05 ± 2e-06 M, Km(D-Glucose) 0.0046 ± 0.0004 M, kcat 190 ± 5 s^-1, concentration(NAD+) 0.00047 to 0.002 M
Bacillus megaterium: glucose 1-dehydrogenase (EC 1.1.1.47), gdhII (P39483). Source: Cloning, nucleotide sequences, and enzymatic properties of glucose dehydrogenase isozymes from Bacillus megaterium IAM1030 (PMID 1629157).
  forward direction; recombinant; pH 8, 30 °C; Kd(NAD+) 0.0048 ± 0.0007 M, concentration(D-Glucose) 0.0039 to 0.098 M, Km(D-Glucose) 0.0092 ± 0.0018 M, kcat 190 ± 15 s^-1, Km(NAD+) 0.00099 ± 0.00018 M, concentration(NAD+) 0.00047 to 0.002 M
Bacillus megaterium: glucose 1-dehydrogenase (EC 1.1.1.47), gdhIII (P39484). Source: Cloning, nucleotide sequences, and enzymatic properties of glucose dehydrogenase isozymes from Bacillus megaterium IAM1030 (PMID 1629157).
  forward direction; recombinant; pH 8, 30 °C; Kd(NAD+) 0.00036 ± 1.2e-05 M, concentration(D-Glucose) 0.0039 to 0.098 M, kcat 430 ± 6 s^-1, Km(NAD+) 0.00016 ± 9e-06 M, concentration(NAD+) 0.00047 to 0.002 M, Km(D-Glucose) 0.044 ± 0.0011 M
Bacillus megaterium: glucose 1-dehydrogenase (EC 1.1.1.47), gdhIV (P39485). Source: Cloning, nucleotide sequences, and enzymatic properties of glucose dehydrogenase isozymes from Bacillus megaterium IAM1030 (PMID 1629157).
  forward direction; recombinant; pH 8, 30 °C; concentration(D-Glucose) 0.0039 to 0.098 M, kcat 420 ± 9 s^-1, Km(D-Glucose) 0.0098 ± 0.0004 M, concentration(NAD+) 0.00047 to 0.002 M, Kd(NAD+) 0.00018 ± 1e-05 M, Km(NAD+) 8.8e-05 ± 7e-06 M
Bos taurus: glucose 1-dehydrogenase (EC 1.1.1.47).
  forward direction; pH 8, 30 °C; Km(D-Glucose) 0.048 ± 0.005 M, concentration(D-Glucose) 0 to 0.1 M, kcat 45.9 ± 6.4 s^-1
Bos taurus: glucose 1-dehydrogenase (EC 1.1.1.47). Source: Glucose dehydrogenase (PMID 12981017).
  forward direction; tissue liver; rate law Michaelis-Menten; pH 7, 22 °C; concentration(NAD+) 1.5e-07 M, Km(D-Glucose) 0.15 M, Keq 15 ± 3, concentration(D-Glucose) 0 to 0.7 M, Vmax 8e-06 mol s^-1 g^-1
  forward direction; tissue liver; rate law Michaelis-Menten; pH 7.6, 22 °C; Km(D-Glucose) 0.07 M, concentration(D-Glucose) 0 to 0.7 M, Vmax 8e-06 mol s^-1 g^-1, concentration(NAD+) 1.5e-07 M
  forward direction; tissue liver; rate law Michaelis-Menten; pH 7, 22 °C; concentration(D-Glucose) 0.002 M, concentration(NAD+) 0 to 0.00014 M, Vmax 8e-06 mol s^-1 g^-1, Keq 15 ± 3, Km(NAD+) 1.5e-05 M
  reverse direction; tissue liver; rate law Michaelis-Menten; pH 7, 22 °C; concentration(NADH) 1e-07 M, Km(D-Glucono-1,5-lactone) 0.005 M, Vmax 8e-06 mol s^-1 g^-1, concentration(D-Glucono-1,5-lactone) 0 to 0.015 M
  reverse direction; tissue liver; rate law Michaelis-Menten; pH 7, 22 °C; concentration(D-Glucono-1,5-lactone) 5e-05 M, Vmax 8e-06 mol s^-1 g^-1, Km(NADH) 8e-05 M, concentration(NADH) 0 to 0.0007 M
Mus musculus: glucose 1-dehydrogenase (EC 1.1.1.47), H6pd (Q8CFX1). Source: Localization and characteristics of hexose 6-phosphate dehydrogenase (glucose dehydrogenase) (PMID 4169027).
  forward direction; tissue liver; pH 7.1, 37 °C; Km(D-Glucose) 0.725 M, concentration(NAD+) 0.0002 M
  forward direction; tissue liver; pH 9.6, 37 °C; concentration(NAD+) 0.0002 M, Km(D-Glucose) 0.532 M
  forward direction; tissue liver; pH 7.1, 37 °C; concentration(D-Glucose) 0.5 M, Km(NAD+) 5.2e-05 M
  forward direction; tissue liver; pH 9.6, 37 °C; Km(NAD+) 0.000261 M, concentration(D-Glucose) 0.5 M
  forward direction; tissue liver; pH 7.1, 37 °C; concentration(D-Glucose) 1.25 M, Km(NAD+) 3.4e-05 M
  forward direction; tissue liver; pH 9.6, 37 °C; concentration(D-Glucose) 1.25 M, Km(NAD+) 7.2e-05 M
Oncorhynchus mykiss: glucose 1-dehydrogenase (EC 1.1.1.47).
  forward direction; pH 8, 30 °C; concentration(D-Glucose) 0 to 0.1 M, kcat 11.1 ± 1.3 s^-1, Km(D-Glucose) 0.03 ± 0.003 M
Oncorhynchus mykiss: glucose 1-dehydrogenase (EC 1.1.1.47). Source: Glucose (hexose 6-phosphate) dehydrogenase in liver of rainbow trout (PMID 4397856).
  forward direction; tissue liver; rate law Michaelis-Menten; pH 10, 25 °C; concentration(NAD+) 0.001 M, Km(D-Glucose) 0.02 M, specific enz. activity 1.25e-07 katal l^-1
  forward direction; tissue liver; rate law Michaelis-Menten; pH 7.5, 25 °C; specific enz. activity 1.25e-07 katal l^-1, concentration(NAD+) 0.001 M, Km(D-Glucose) 0.04 M
  forward direction; tissue liver; rate law Michaelis-Menten; pH 10, 25 °C; specific enz. activity 1.25e-07 katal l^-1, Km(NAD+) 9e-05 M
  forward direction; tissue liver; cofactor Mg2+; rate law Michaelis-Menten; pH 7.5, 25 °C; concentration(Mg2+) 0.01 M, Km(Mg2+) 0.0025 M, specific enz. activity 1.25e-07 katal l^-1
Paracoccus laeviglucosivorans: scyllo-inositol 2-dehydrogenase (NAD+) (EC 1.1.1.370), lgdA (K7ZP76). Source: Single amino acid mutation altered substrate specificity for L-glucose and inositol in scyllo-inositol dehydrogenase isolated from Paracoccus laeviglucosivorans (PMID 31842701).
  forward direction; rate law Michaelis-Menten; recombinant; pH 9; kcat/Km(D-Glucose) 125.8 ± 5.833 M^-1 s^-1, concentration(D-Glucose) 0.02 to 0.1 M, kcat 7.367 ± 0.7 s^-1, concentration(NAD+) 0.02 M, concentration(unknown compound) 0.01 mg/ml, Km(D-Glucose) 0.0587 ± 0.0068 M, Vmax 9.1e-05 ± 8.667e-06 katal g^-1
  forward direction
Pseudomonas reinekei: aldose 1-dehydrogenase (EC 1.1.1.121). Source: D-Fucose metabolism in a pseudomonad. I. Oxidation of D-fucose to D-fucono- -lactone by a D-aldohexose dehydrogenase (PMID 4335867).
  forward direction; rate law Michaelis-Menten; pH 8.1, 25 °C; Km(D-Glucose) 0.00086 M, concentration(D-Glucose) 0 to 0.0167 M, concentration(NAD+) 0.002 M
  forward direction; rate law Michaelis-Menten; pH 8.1, 25 °C; concentration(D-Glucose) 0.0167 M, concentration(NAD+) 0 to 0.002 M, Km(NAD+) 8e-05 M
Rattus norvegicus: glucose 1-dehydrogenase (EC 1.1.1.47), H6pd (D4A7D7). Source: Studies with rat liver glucose dehydrogenase (PMID 14213348).
  forward direction; tissue liver; rate law Michaelis-Menten; pH 8.2, 22 °C; concentration(NAD+) 0.000889 M, concentration(D-Glucose) 0 to 1.8 M, Vmax 0.0002667 katal g^-1, Km(D-Glucose) 0.3 to 0.5 M
  forward direction; tissue liver; rate law Michaelis-Menten; pH 8.2, 22 °C; concentration(NAD+) 0 to 0.000889 M, concentration(D-Glucose) 1.8 M, Km(NAD+) 3.8e-07 M, Vmax 0.0002667 katal g^-1
  forward direction; tissue liver; inhibited by D-Glucose 6-phosphate; rate law Competitive inhibition; pH 8.2, 22 °C; concentration(NAD+) 0.000889 M, concentration(D-Glucose) 0 to 1.8 M, Ki(D-Glucose 6-phosphate) 4.4e-05 M, Km(D-Glucose) 0.3 to 0.5 M, Vmax 0.0002667 katal g^-1

Reaction: NAD+ + D-Glucose <-> NADH + H+ + D-Glucono-1,5-lactone (SABIO-RK)